CDH24: pathway-derived functional interactions
Reactome functional interaction network. Organism: Homo sapiens.

- CDH24 is acted on by [catalysis, same complex, shared input] CTNNB1.
- CDH24 is functionally linked, without direction, to [same complex, shared input] ACTA1, ACTA2, ACTB, ACTBL2, ACTC1, ACTG1, ACTG2, CDH11, CTNNA1, CTNNA2, CTNND1, JUP.
- CDH24 is functionally linked, without direction, to [same complex] CTNNA3, CTNNAL1.
- CDH24 is functionally linked, without direction, to [shared input] CDH1, CDH10, CDH12, CDH13, CDH15, CDH16, CDH17, CDH18, CDH19, CDH20, CDH22, CDH23, CDH3, CDH4, CDH5, CDH6, CDH7, CDH8, CDH9, CDHR1, CDHR2, CELSR1, CELSR2, CELSR3, DCHS1, FAT1, FAT2, PCDH1, PCDH10, PCDH11X, PCDH11Y, PCDH12, PCDH15, PCDH20, PCDH7, PCDH8, PCDH9, PCDHA1, PCDHA10, PCDHA11, PCDHA12, PCDHA13, PCDHA2, PCDHA3, PCDHA4, PCDHA5, PCDHA6, PCDHA7, PCDHA8, PCDHA9, PCDHAC1, PCDHAC2, PCDHB1, PCDHB10, PCDHB11, PCDHB12, PCDHB13, PCDHB14, PCDHB15, PCDHB16, PCDHB2, PCDHB3, PCDHB4, PCDHB5, PCDHB6, PCDHB7, PCDHB8, PCDHGA1, PCDHGA10, PCDHGA11, PCDHGA12, PCDHGA2, PCDHGA3, PCDHGA5, PCDHGA6, PCDHGA7, PCDHGA8, PCDHGB1, PCDHGB2, PCDHGB4, PCDHGB6, PCDHGB7, PCDHGC3, PCDHGC4, PCDHGC5.